Wdr13 (MGI:MGI:1914661)
Organism: Mus musculus
Type: Gene Ontology causal activity model

Annotated activities:
- Wdr13 acts causally upstream of or within negative regulation of type B pancreatic cell proliferation (occurs in type B pancreatic cell) [mutant phenotype: PMID 22715406]
- Wdr13 has promoter-specific chromatin binding [direct assay: PMID 22715406]